Sugar nucleotide biosynthesis

Organism: Plasmodium falciparum 3D7
Source: Malaria Parasite Metabolic Pathways (MPMP)

Proteins in the map:
- GDP-L-fucose synthase (EC 1.1.1.271): PF3D7_1014000
- GDP-mannose 4,6-dehydratase (EC 4.2.1.47): PF3D7_0813800
- glutamine--fructose-6-phosphate aminotransferase [isomerizing], putative (EC 2.6.1.16): PF3D7_1025100
- Hexokinase (EC 2.7.1.1): PF3D7_0624000
- Mannose-1-phosphate guanyltransferase (EC 2.7.7.13): PF3D7_1213900; PF3D7_1420900
- mannose-6-phosphate isomerase, putative (EC 5.3.1.8): PF3D7_0801800
- peptide-O-fucosyltransferase (EC 2.4.1.221): PF3D7_0909200
- phosphoacetylglucosamine mutase, putative (EC 5.4.2.3): PF3D7_1130000
- phosphoglucomutase (EC 5.4.2.2): PF3D7_1012500
- Phosphoglucose isomerase (EC 5.3.1.9): PF3D7_1436000
- phosphomannomutase (EC 5.4.2.8): PF3D7_1017400
- UDP-N-acetylglucosamine pyrophosphorylase, putative (EC 2.7.7.23): PF3D7_1343600
- UTP-glucose-1-phosphate uridylyltransferase (EC 2.7.7.9): PF3D7_0517500
